Organism: Rattus norvegicus
Assembly: Homodimer

Components:
Cebpa (CCAAT/enhancer-binding protein alpha, UniProt P05554), 2 copies

Evidence: biological system reconstruction evidence based on orthology evidence used in manual assertion (ECO:0005544)
References: PMID 23850759, PMID 8657121

Complex: bZIP transcription factor complex, Cebpa-Cebpa
Complex Portal accession: CPX-64
Also called: C/EBPalpha complex

Transcription factor complex which binds to a specific DNA consensus sequence to regulate transcription. The DNA recognition sequence depends on the composition of the bZIP dimer with the complex either binding to the preferred region of one of the partners or to a novel bZIP cognate site. This complex regulates the expression of genes involved in immune and inflammatory responses, binding to the regulatory regions of several acute-phase and cytokines genes and probably playing a role in the regulation of acute-phase reaction, inflammation and hemopoiesis.

Properties: Dimerization is mediated by the basic leucine-zipper (bZIP) 60-80 amino acid domain, consisting of a highly conserved DNA binding basic region and a more diversified leucine zipper dimerization region. The latter domain adopts an alpha helical structure where leucine, or leucine-like, side chains line up on the same side of the helix and interact with the alpha helix of the leucine zipper of the other family member to enable dimer formation. DNA binding specificity appears to be linked to low-affinity binding sites which guide transcription factors to their cognate target sites.

Gene Ontology: RNA polymerase II transcription regulatory region sequence-specific DNA binding (GO:0000977); DNA-binding transcription activator activity, RNA polymerase II-specific (GO:0001228); nucleus (GO:0005634); positive regulation of transcription by RNA polymerase II (GO:0045944); C/EBP complex (GO:1990647)